RHEA:11108: chondroitin 6-sulfotransferase

Enzyme classification: EC 2.8.2.17, chondroitin 6-sulfotransferase
Equation: chondroitin beta-D-glucuronate + n 3'-phosphoadenylyl sulfate = chondroitin 6'-sulfate + n adenosine 3',5'-bisphosphate + n H(+)
Left side:
- chondroitin beta-D-glucuronate: POLYMER:9827; formula H2O(C14H20NO11)n, charge (0)(-1)n; polymer of CHEBI:57652
- n x 3'-phosphoadenylyl sulfate [3'-phosphonato-5'-adenylyl sulfate(4−)]: CHEBI:58339; formula C10H11N5O13P2S, charge -4; SMILES Nc1ncnc2c1ncn2[C@@H]1O[C@H](COP(=O)([O-])OS(=O)(=O)[O-])[C@@H](OP(=O)([O-])[O-])[C@H]1O
Right side:
- chondroitin 6'-sulfate: POLYMER:9828; formula H2O(C14H19NO14S)n, charge (0)(-2)n; polymer of CHEBI:62065
- n x adenosine 3',5'-bisphosphate [adenosine 3',5'-bismonophosphate(4−)]: CHEBI:58343; formula C10H11N5O10P2, charge -4; SMILES Nc1ncnc2c1ncn2[C@@H]1O[C@H](COP(=O)([O-])[O-])[C@@H](OP(=O)([O-])[O-])[C@H]1O
- n x H(+) [hydron]: CHEBI:15378; formula H, charge 1; SMILES [H+]
Status: approved, chemically balanced.
Gene Ontology function: GO:0008459 chondroitin 6-sulfotransferase activity
Cross-references: KEGG R02181

Enzymes curated in Swiss-Prot (8 proteins, 5 organisms):
- Gallus gallus (Chicken): CHST3, Carbohydrate sulfotransferase 3 (Q92179; physiological direction left-to-right; experimental; PMID:7629189)
- Homo sapiens (Human): CHST3, Carbohydrate sulfotransferase 3 (Q7LGC8; physiological direction left-to-right; experimental; PMID:15215498, PMID:9714738, PMID:9883891); CHST7, Carbohydrate sulfotransferase 7 (Q9NS84; experimental; PMID:10781596)
- Mus musculus (Mouse): Chst3, Carbohydrate sulfotransferase 3 (O88199; physiological direction left-to-right; experimental; PMID:11696535, PMID:9597547); Chst7, Carbohydrate sulfotransferase 7 (Q9EP78)
- Rattus norvegicus (Rat): Chst7, Carbohydrate sulfotransferase 7 (Q6XQG8); Chst3, Carbohydrate sulfotransferase 3 (Q9QZL2; physiological direction left-to-right; by similarity)
- Tetronarce californica (Pacific electric ray) (Torpedo californica): CHST3, Carbohydrate sulfotransferase 3 (O93403; physiological direction left-to-right; curator inference; PMID:9736640)

Literature: PMID:957247, PMID:9714738, PMID:11696535, PMID:9597547
